Transport reactions in Lacticaseibacillus casei BL23 (part 2 of 2)
Subsystem of Koduru2022 - Lactobacillus casei BL23 (BioModels MODEL2210190002), a genome-scale metabolic model of Lacticaseibacillus casei BL23. It holds 170 reactions and 131 genes.

89. phosphate transport in/out via proton symporter (PIt6)
   H+ [extracellular] + Phosphate [extracellular] → H+ [cytoplasm] + Phosphate [cytoplasm]

90. Pantothenate reversible transport via proton symport (PNTOt2)
   H+ [extracellular] + (R)-Pantothenate [extracellular] ⇌ H+ [cytoplasm] + (R)-Pantothenate [cytoplasm]

91. diphosphate transport in via ABC system (PPIabc)
   ATP [cytoplasm] + H2O [cytoplasm] + Diphosphate [extracellular] → ADP [cytoplasm] + H+ [cytoplasm] + Phosphate [cytoplasm] + Diphosphate [cytoplasm]
   Genes: COBRAProtein432 and COBRAProtein433 and COBRAProtein434 and COBRAProtein435 and COBRAProtein436 and COBRAProtein437

92. L-proline transport in via proton symport (PROt6)
   H+ [extracellular] + L-Proline [extracellular] ⇌ H+ [cytoplasm] + L-Proline [cytoplasm]

93. putrescine transport via ABC system (PTRCabc), EC 3.6.3.31
   ATP [cytoplasm] + H2O [cytoplasm] + Putrescine [extracellular] → ADP [cytoplasm] + H+ [cytoplasm] + Phosphate [cytoplasm] + Putrescine [cytoplasm]
   Genes: COBRAProtein468 and COBRAProtein469 and COBRAProtein470 and COBRAProtein471

94. pyridoxamine transport (PYDAMt)
   H+ [extracellular] + Pyridoxamine [extracellular] ⇌ H+ [cytoplasm] + Pyridoxamine [cytoplasm]

95. riboflavin transport in via proton symport (RIBFLVt2)
   H+ [extracellular] + Riboflavin [extracellular] → H+ [cytoplasm] + Riboflavin [cytoplasm]

96. ribose transport in via proton symporter (RIBt2)
   H+ [extracellular] + D-Ribose [extracellular] → H+ [cytoplasm] + D-Ribose [cytoplasm]

97. L-rhamnose transport via proton symport (RMNtpp)
   H+ [extracellular] + L-Rhamnose [extracellular] → H+ [cytoplasm] + L-Rhamnose [cytoplasm]

98. D-sorbitol transport via PEP:Pyr PTS (SBTpts), EC 2.7.1.69
   Phosphoenolpyruvate [cytoplasm] + D-Sorbitol [extracellular] → Pyruvate [cytoplasm] + D-Sorbitol 6-phosphate [cytoplasm]
   Genes: COBRAProtein489 and COBRAProtein42 and COBRAProtein41

99. D serine transport inout via proton symport (SER_Dt6)
   H+ [extracellular] + D-Serine [extracellular] ⇌ H+ [cytoplasm] + D-Serine [cytoplasm]
   Genes: COBRAProtein292

100. L-serine transport in/out via proton symport (SERt6)
   H+ [extracellular] + L-Serine [extracellular] ⇌ H+ [cytoplasm] + L-Serine [cytoplasm]

101. Shikimate transport (SKMt)
   H+ [extracellular] + Shikimate [extracellular] → H+ [cytoplasm] + Shikimate [cytoplasm]

102. sulfate transport in/out via sodium symport (SO4t4)
   Sodium [extracellular] + Sulfate [extracellular] ⇌ Sodium [cytoplasm] + Sulfate [cytoplasm]

103. spermidine transport via ABC system (SPMDabc), EC 3.6.3.31
   ATP [cytoplasm] + H2O [cytoplasm] + Spermidine [extracellular] → ADP [cytoplasm] + H+ [cytoplasm] + Phosphate [cytoplasm] + Spermidine [cytoplasm]
   Genes: COBRAProtein468 and COBRAProtein469 and COBRAProtein470 and COBRAProtein471

104. succinate transporter in/out via proton symport (SUCCt6)
   H+ [extracellular] + Succinate [extracellular] ⇌ H+ [cytoplasm] + Succinate [cytoplasm]

105. sucrose transport via PEP:Pyr PTS (SUCpts), EC 2.7.1.69
   Phosphoenolpyruvate [cytoplasm] + Sucrose [extracellular] → Pyruvate [cytoplasm] + Sucrose 6-phosphate [cytoplasm]
   Genes: COBRAProtein42 and COBRAProtein41

106. thiamine transport via ABC system (THMabc)
   ATP [cytoplasm] + H2O [cytoplasm] + Thiamin [extracellular] → ADP [cytoplasm] + H+ [cytoplasm] + Phosphate [cytoplasm] + Thiamin [cytoplasm]
   Genes: COBRAProtein504

107. thymidine transport in via proton symport (THMDt2)
   H+ [extracellular] + Thymidine [extracellular] → H+ [cytoplasm] + Thymidine [cytoplasm]

108. L-threonine transport in via proton symport (THRt6)
   H+ [extracellular] + L-Threonine [extracellular] ⇌ H+ [cytoplasm] + L-Threonine [cytoplasm]

109. trehalose transport via PEP:Pyr PTS (TREpts), EC 2.7.1.69
   Phosphoenolpyruvate [cytoplasm] + Trehalose [extracellular] → Pyruvate [cytoplasm] + alpha,alpha'-Trehalose 6-phosphate [cytoplasm]
   Genes: COBRAProtein512 and COBRAProtein42 and COBRAProtein41

110. L-tryptophan transport in/out via proton symport (TRPt6)
   H+ [extracellular] + L-Tryptophan [extracellular] ⇌ H+ [cytoplasm] + L-Tryptophan [cytoplasm]

111. L-tyrosine transport in/out via proton symport (TYRt6)
   H+ [extracellular] + L-Tyrosine [extracellular] ⇌ H+ [cytoplasm] + L-Tyrosine [cytoplasm]

112. uracil transport in via proton symport (URAt2)
   H+ [extracellular] + Uracil [extracellular] → H+ [cytoplasm] + Uracil [cytoplasm]
   Genes: COBRAProtein532

113. L-valine transport via ABC system (VALabc)
   ATP [cytoplasm] + H2O [cytoplasm] + L-Valine [extracellular] → ADP [cytoplasm] + H+ [cytoplasm] + Phosphate [cytoplasm] + L-Valine [cytoplasm]

114. L-valine transport in/out via proton symport (VALt6)
   H+ [extracellular] + L-Valine [extracellular] ⇌ H+ [cytoplasm] + L-Valine [cytoplasm]
   Genes: COBRAProtein329

115. xanthine transport in via proton symport (XANt2)
   H+ [extracellular] + Xanthine [extracellular] → H+ [cytoplasm] + Xanthine [cytoplasm]
   Genes: COBRAProtein535

116. zinc transport in via ABC system (ZN2abc2)
   ATP [cytoplasm] + H2O [cytoplasm] + Zinc [extracellular] → ADP [cytoplasm] + H+ [cytoplasm] + Phosphate [cytoplasm] + Zinc [cytoplasm]
   Genes: COBRAProtein537

117. protein-Npi-phosphohistidine-sugar phosphotransferase (ASCBPTSTr), EC 2.7.1.69
   L-Ascorbate [extracellular] + Phosphoenolpyruvate [cytoplasm] → L-ascorbate-6-phosphate [cytoplasm] + Pyruvate [cytoplasm]
   Genes: COBRAProtein538

118. L-arginine transport via ABC system (ARGabc), EC 3.6.3.21
   L-Arginine [extracellular] + ATP [cytoplasm] + H2O [cytoplasm] → ADP [cytoplasm] + L-Arginine [cytoplasm] + H+ [cytoplasm] + Phosphate [cytoplasm]
   Genes: COBRAProtein542 and COBRAProtein265 and COBRAProtein541

119. D-methionine ABC transporter ATPase (METDabc)
   ATP [cytoplasm] + H2O [cytoplasm] + D_Methionine [extracellular] → ADP [cytoplasm] + H+ [cytoplasm] + D-Methionine [cytoplasm] + Phosphate [cytoplasm]
   Genes: COBRAProtein549 and COBRAProtein548 and COBRAProtein547

120. arabinose ABC transporter permease (ARABabc)
   L-Arabinose [extracellular] + ATP [cytoplasm] + H2O [cytoplasm] → ADP [cytoplasm] + L-Arabinose [cytoplasm] + H+ [cytoplasm] + Phosphate [cytoplasm]
   Genes: COBRAProtein564

121. vitamin C permease (ASCBt2)
   L-Ascorbate [extracellular] + H+ [extracellular] → L-Ascorbate [cytoplasm] + H+ [cytoplasm]
   Genes: COBRAProtein309

122. Cyanate permease (CYANTt)
   Cyanate [extracellular] → Cyanate [cytoplasm] + H+ [cytoplasm]
   Genes: COBRAProtein565

123. Cobalt transport via ABC system (Coabc)
   CO2 [extracellular] + ATP [cytoplasm] + H2O [cytoplasm] → CO2 [cytoplasm] + ADP [cytoplasm] + H+ [cytoplasm] + Phosphate [cytoplasm]
   Genes: (COBRAProtein569 and COBRAProtein570 and COBRAProtein571) or (COBRAProtein568 and COBRAProtein567) or COBRAProtein572

124. Co cation transporter (Cot)
   CO2 [extracellular] → CO2 [cytoplasm]
   Genes: COBRAProtein573

125. Fructose permease (FRUt2)
   D-Fructose [extracellular] + H+ [extracellular] → D-Fructose [cytoplasm] + H+ [cytoplasm]
   Genes: COBRAProtein94

126. D-glucose permease (GLCt2)
   D-Glucose [extracellular] + H+ [extracellular] → D-Glucose [cytoplasm] + H+ [cytoplasm]
   Genes: COBRAProtein577

127. glycerol uptake facilitator related permease (GLYCt2)
   Glycerol [extracellular] + H+ [extracellular] → Glycerol [cytoplasm] + H+ [cytoplasm]
   Genes: COBRAProtein171

128. ABC transporter of hydrogen carbonate (HCO3abc)
   ATP [cytoplasm] + H2O [cytoplasm] + Bicarbonate [extracellular] → ADP [cytoplasm] + H+ [cytoplasm] + Bicarbonate [cytoplasm] + Phosphate [cytoplasm]
   Genes: COBRAProtein391 and COBRAProtein581 and COBRAProtein582

129. Na+/malate symporter (MALt4)
   L-Malate [extracellular] + Sodium [extracellular] → L-Malate [cytoplasm] + Sodium [cytoplasm]
   Genes: COBRAProtein352

130. Molybdenum transport via ABC system (Moabc)
   Molybdenum [extracellular] + ATP [cytoplasm] + H2O [cytoplasm] → Molybdenum [cytoplasm] + ADP [cytoplasm] + H+ [cytoplasm] + Phosphate [cytoplasm]
   Genes: COBRAProtein585 and COBRAProtein568 and COBRAProtein567

131. ammonia permease (NH4t2)
   H+ [extracellular] + Ammonium [extracellular] → H+ [cytoplasm] + Ammonium [cytoplasm]
   Genes: COBRAProtein389

132. Nicotinamide mononucleotide transporter (NMNt)
   NMN [extracellular] → NMN [cytoplasm]
   Genes: COBRAProtein586

133. Nickel transport via ABC system (Niabc)
   Nickel [extracellular] + ATP [cytoplasm] + H2O [cytoplasm] → Nickel [cytoplasm] + ADP [cytoplasm] + H+ [cytoplasm] + Phosphate [cytoplasm]
   Genes: COBRAProtein587 or (COBRAProtein585 and COBRAProtein568 and COBRAProtein567)

134. ABC transporter of L-proline (PROabc)
   ATP [cytoplasm] + H2O [cytoplasm] + L-Proline [extracellular] → ADP [cytoplasm] + H+ [cytoplasm] + Phosphate [cytoplasm] + L-Proline [cytoplasm]
   Genes: COBRAProtein588

135. ribose ABC transporter permease (RIBabc), EC 3.6.3.17
   ATP [cytoplasm] + H2O [cytoplasm] + D-Ribose [extracellular] → ADP [cytoplasm] + H+ [cytoplasm] + Phosphate [cytoplasm] + D-Ribose [cytoplasm]
   Genes: COBRAProtein564

136. xylose ABC transporter permease (XYLabc)
   ATP [cytoplasm] + H2O [cytoplasm] + D-Xylose [extracellular] → ADP [cytoplasm] + H+ [cytoplasm] + Phosphate [cytoplasm] + D-Xylose [cytoplasm]
   Genes: COBRAProtein591

137. D-xylose proton-symporter (XYLt2)
   H+ [extracellular] + D-Xylose [extracellular] → H+ [cytoplasm] + D-Xylose [cytoplasm]
   Genes: COBRAProtein94 or COBRAProtein592

138. 2-Aminoethyl phosphonate (AEP) transport via ABC system (AEPabc)
   (2-Aminoethyl)phosphonate [extracellular] + ATP [cytoplasm] + H2O [cytoplasm] → (2-Aminoethyl)phosphonate [cytoplasm] + ADP [cytoplasm] + H+ [cytoplasm] + Phosphate [cytoplasm]
   Genes: COBRAProtein269

139. cobalt Co2 transport via diffusion (Cot2)
   CO2 [cytoplasm] ⇌ CO2 [extracellular]
   Genes: COBRAProtein573

140. Potassium transport (Kt2)
   Potassium [extracellular] ⇌ Potassium [cytoplasm]
   Genes: COBRAProtein609

141. manganese transport in via proton symport (MNt6)
   H+ [extracellular] + Mn2+ [extracellular] → H+ [cytoplasm] + Mn2+ [cytoplasm]
   Genes: COBRAProtein610

142. Lactose transport via PEP:Pyr PTS (LACpts), EC 2.7.1.69
   Lactose [extracellular] + Phosphoenolpyruvate [cytoplasm] → Lactose-6-phosphate [cytoplasm] + Pyruvate [cytoplasm]
   Genes: (COBRAProtein128 or COBRAProtein130 or COBRAProtein132 or COBRAProtein135) and COBRAProtein622 and COBRAProtein42 and COBRAProtein41

143. Propionate transport, diffusion (PPAtr)
   Propionate (n-C3:0) [cytoplasm] ⇌ Propionate (n-C3:0) [extracellular]

144. H2O2 diffusion, extracellular (H2O2t)
   Hydrogen peroxide [extracellular] ⇌ Hydrogen peroxide [cytoplasm]

145. Stachyose transport (STYSEt2)
   H+ [extracellular] + Stachyose [extracellular] → H+ [cytoplasm] + Stachyose [cytoplasm]

146. Galactose transport (GALt2)
   D-Galactose [extracellular] + H+ [extracellular] → D-Galactose [cytoplasm] + H+ [cytoplasm]

147. Galactosylglycerol transport (GGLt2)
   Galactosylglycerol [extracellular] + H+ [extracellular] → Galactosylglycerol [cytoplasm] + H+ [cytoplasm]

148. Galactosylinositol transport (1DGALIt2)
   1 alpha D Galactosyl myo inositol [extracellular] + H+ [extracellular] → 1 alpha D Galactosyl myo inositol [cytoplasm] + H+ [cytoplasm]

149. Epimelibiose transport (EPMt2)
   Epimelibiose [extracellular] + H+ [extracellular] → Epimelibiose [cytoplasm] + H+ [cytoplasm]

150. N-acetylmuramate transport via PEP:Pyr PTS (ACMUMpts), EC 2.7.1.69
   N-Acetylmuramate [extracellular] + Phosphoenolpyruvate [cytoplasm] → N-Acetylmuramic acid 6-phosphate [cytoplasm] + Pyruvate [cytoplasm]

151. Kestose transport via PTS system (KESTOpts), EC 2.7.1.69
   Kestose (2 fru, 1 glc inulin-type fructo-oligosaccharide) [extracellular] + Phosphoenolpyruvate [cytoplasm] → Kestose 6 phosphate [cytoplasm] + Pyruvate [cytoplasm]
   Genes: (COBRAProtein42 and COBRAProtein41) or (COBRAProtein42 and COBRAProtein41) or (COBRAProtein42 and COBRAProtein41)

152. methanethiol diffusion (CH4St)
   Methanethiol [cytoplasm] ⇌ Methanethiol [extracellular]

153. Glycoaldehydye reversible transport (GCALDt)
   Glycolaldehyde [cytoplasm] ⇌ Glycolaldehyde [extracellular]

154. Mannitol transport, diffusion (MNLt)
   D-Mannitol [cytoplasm] → D-Mannitol [extracellular]

155. mannitol transport via PEP:Pyr PTS (MNLpts), EC 2.7.1.69
   D-Mannitol [extracellular] + Phosphoenolpyruvate [cytoplasm] → D-Mannitol 1-phosphate [cytoplasm] + Pyruvate [cytoplasm]
   Genes: COBRAProtein376 and COBRAProtein375 and COBRAProtein42 and COBRAProtein41

156. Na+/xyloside symporter related transporter (XYLSDt4)
   Sodium [extracellular] + xyloside [extracellular] → Sodium [cytoplasm] + xyloside [cytoplasm]

157. D-gluconate transport via proton symport (GALCTNt2)
   D-Galactonate [extracellular] + H+ [extracellular] ⇌ D-Galactonate [cytoplasm] + H+ [cytoplasm]
   Genes: COBRAProtein255

158. Raffinose transport in via symport (RAFFINt2)
   H+ [extracellular] + Raffinose [extracellular] → H+ [cytoplasm] + Raffinose [cytoplasm]

159. Mannotriose transport in via symport (MANNTRIt2)
   H+ [extracellular] + Mannotriose (beta-1,4) [extracellular] → H+ [cytoplasm] + Mannotriose (beta-1,4) [cytoplasm]

160. D aspartate transport inout via proton symport (ASP_Dt6)
   D-Aspartate [extracellular] + H+ [extracellular] ⇌ D-Aspartate [cytoplasm] + H+ [cytoplasm]
   Genes: COBRAProtein292

161. Na+/Citrate symporter (CITt4)
   Citrate [extracellular] + Sodium [extracellular] → Citrate [cytoplasm] + Sodium [cytoplasm]
   Genes: COBRAProtein645

162. D-fructose transport via PEP:Pyr PTS (f6p generating) (FRUpts2)
   D-Fructose [extracellular] + Phosphoenolpyruvate [cytoplasm] → D-Fructose 6-phosphate [cytoplasm] + Pyruvate [cytoplasm]
   Genes: COBRAProtein41

163. lactose sodium symporter (LCTSt4)
   Lactose [extracellular] + Sodium [extracellular] → Lactose [cytoplasm] + Sodium [cytoplasm]
   Genes: COBRAProtein655

164. maltose transport via ABC system (MALTabc), EC 3.6.3.19
   ATP [cytoplasm] + H2O [cytoplasm] + Maltose [extracellular] → ADP [cytoplasm] + H+ [cytoplasm] + Maltose [cytoplasm] + Phosphate [cytoplasm]
   Genes: COBRAProtein658 and COBRAProtein657 and COBRAProtein656

165. Manganese transport via ABC system (Mnabc)
   Mn2+ [extracellular] + ATP [cytoplasm] + H2O [cytoplasm] → Mn2+ [cytoplasm] + ADP [cytoplasm] + H+ [cytoplasm] + Phosphate [cytoplasm]
   Genes: (COBRAProtein537 and COBRAProtein373 and COBRAProtein374 and COBRAProtein537) or (COBRAProtein659 and COBRAProtein568 and COBRAProtein567)

166. Transport of a ketoglutarate extracellular (AKGt6)
   2_Oxoglutarate [extracellular] + H+ [extracellular] ⇌ 2-Oxoglutarate [cytoplasm] + H+ [cytoplasm]
   Genes: COBRAProtein671

167. sulfite transport via diffusion (SO3tex)
   Sulfite [cytoplasm] → Sulfite [extracellular]
   Genes: COBRAProtein681

168. Starch transport via ABC system (STRCHabc)
   ATP [cytoplasm] + H2O [cytoplasm] + strch [extracellular] → ADP [cytoplasm] + Phosphate [cytoplasm] + strch [cytoplasm]
   Genes: COBRAProtein656 and COBRAProtein657 and COBRAProtein658

169. Mg cation transporter (MGt)
   Magnesium [extracellular] → Magnesium [cytoplasm]
   Genes: COBRAProtein573

170. Magnesium transport (MGt2)
   Magnesium [cytoplasm] ⇌ Magnesium [extracellular]
   Genes: COBRAProtein573